Pathway figure: 2PE biosynthesis in flowers
Paper: CYP79D73 Participates in Biosynthesis of Floral Scent Compound 2-Phenylethanol in Plumeria rubra. Savitha Dhandapani, et al. Plant Physiol. 2019 May;180(1):171-184. PMC6501094, F8
Candidate Homo sapiens genes, from OCR of the figure and alias matching: ROM1, JTB

Caption: 2PE biosynthesis in flowers. The 2PE biosynthetic pathways are shown for petunia (1), rose (2; 3), and plumeria (this study). The 2PE biosynthetic pathway in plumeria flowers is highlighted in pink. Solid arrows indicate reactions previously reported, stacked arrows indicate the presence of multiple steps, and the dotted arrow suggests a nonenzymatic reaction. PPDC, Phenylpyruvic acid decarboxylase.
